ingenol dibenzoate
Homo sapiens, Comparative Toxicogenomics Database, MeSH C011875

Ingenol dibenzoate results in increased activity of protein:
- PPARG, PRKD1 (PMID 15707588)
